Text mining of the figure suggests these Homo sapiens genes: ADRA1D, RASA1, RGS6, RPS20, TKTL1, GPI, GNPDA1

Caption: a The [1,2-13C]glucose tracer allows good resolution of relative glycolysis and pentose phosphate pathway fluxes. b A mixture of 50% [2-13C]glucose and 50% [4,5,6-13C]glucose is an improved tracer approach that also allows precise quantification of the transketolase-like 1 (TKTL1) pathway flux
Paper: A guide to 13C metabolic flux analysis for the cancer biologist. Maciek R. Antoniewicz. Exp Mol Med. 2018 Apr;50(4):19. PMC5938039, F6
Pathway figure: A guide to 13C metabolic flux analysis for the cancer biologist
